Left side:
- 9-cis-retinol: CHEBI:78272; formula C20H30O, charge 0; SMILES CC1=C(/C=C/C(C)=C\C=C\C(C)=C\CO)C(C)(C)CCC1
- NAD(+) [NAD(1−)]: CHEBI:57540; formula C21H26N7O14P2, charge -1; SMILES NC(=O)c1ccc[n+]([C@@H]2O[C@H](COP(=O)([O-])OP(=O)([O-])OC[C@H]3O[C@@H](n4cnc5c(N)ncnc54)[C@H](O)[C@@H]3O)[C@@H](O)[C@H]2O)c1
Right side:
- 9-cis-retinal: CHEBI:78273; formula C20H28O, charge 0; SMILES CC1=C(/C=C/C(C)=C\C=C\C(C)=C\C=O)C(C)(C)CCC1
- NADH [NADH(2−)]: CHEBI:57945; formula C21H27N7O14P2, charge -2; SMILES NC(=O)C1=CN([C@@H]2O[C@H](COP(=O)([O-])OP(=O)([O-])OC[C@H]3O[C@@H](n4cnc5c(N)ncnc54)[C@H](O)[C@@H]3O)[C@@H](O)[C@H]2O)C=CC1
- H(+) [hydron]: CHEBI:15378; formula H, charge 1; SMILES [H+]
Reaction SMILES (left to right): CC1=C(/C=C/C(C)=C\C=C\C(C)=C\CO)C(C)(C)CCC1.NC(=O)C1=CC=C[N+]([C@@H]2O[C@H](COP(=O)([O-])OP(=O)([O-])OC[C@H]3O[C@@H](N4C=NC5=C4N=CN=C5N)[C@H](O)[C@@H]3O)[C@@H](O)[C@H]2O)=C1>>CC1=C(/C=C/C(C)=C\C=C\C(C)=C\C=O)C(C)(C)CCC1.NC(=O)C1=CN([C@@H]2O[C@H](COP(=O)([O-])OP(=O)([O-])OC[C@H]3O[C@@H](N4C=NC5=C4N=CN=C5N)[C@H](O)[C@@H]3O)[C@@H](O)[C@H]2O)C=CC1.[H+]
Status: approved, chemically balanced.

Enzymes curated in Swiss-Prot (13 proteins, 5 organisms):
- Bos taurus (Bovine): RDH5, Retinol dehydrogenase 5 (Q27979; experimental; PMID:7544779, PMID:9654122)
- Homo sapiens (Human): RDH16, Retinol dehydrogenase 16 (O75452; by similarity); ADH4, All-trans-retinol dehydrogenase [NAD(+)] ADH4 (P08319; physiological direction left-to-right; experimental; PMID:17279314); ADH7, All-trans-retinol dehydrogenase [NAD(+)] ADH7 (P40394; physiological direction left-to-right; experimental; PMID:9600267); RDH5, Retinol dehydrogenase 5 (Q92781; experimental; PMID:9115228, PMID:9931293)
- Mus musculus (Mouse): Rdh16, Retinol dehydrogenase 16 (O54909; experimental; PMID:16223484, PMID:9407098); Rdh5, Retinol dehydrogenase 5 (O55240; experimental; PMID:10588954, PMID:11279029, PMID:9539749); Adh7, All-trans-retinol dehydrogenase [NAD(+)] ADH7 (Q64437; physiological direction left-to-right; by similarity); Adh4, All-trans-retinol dehydrogenase [NAD(+)] ADH4 (Q9QYY9; physiological direction left-to-right; experimental; PMID:17279314)
- Rattus norvegicus (Rat): Adh7, All-trans-retinol dehydrogenase [NAD(+)] ADH7 (P41682; physiological direction left-to-right; by similarity); Rdh16, Retinol dehydrogenase 16 (P50170; by similarity); Adh4, All-trans-retinol dehydrogenase [NAD(+)] ADH4 (Q64563; physiological direction left-to-right; experimental; PMID:17279314)
- Struthio camelus (Common ostrich): ADH4, All-trans-retinol dehydrogenase [NAD(+)] ADH4 (P80468; physiological direction left-to-right; by similarity)

Literature: PMID:9115228, PMID:9407098, PMID:29071305, PMID:9931293, PMID:9600267, PMID:10588954, PMID:9539749, PMID:9654122, PMID:17279314

These participants make up RHEA:42052: 9-cis-retinol + NAD(+) = 9-cis-retinal + NADH + H(+)
Gene Ontology function: GO:0004022 alcohol dehydrogenase (NAD+) activity
Cross-references: MetaCyc RXN-12562; KEGG R08382
Specific form of: a primary alcohol + NAD(+) = an aldehyde + NADH + H(+) (RHEA:10736)
